Chromosome-Scale Assembly of the Dendrobium nobile Genome Provides Insights Into the Molecular Mechanism of the Biosynthesis of the Medicinal Active Ingredient of Dendrobium
Chromosome-Scale Assembly of the Dendrobium nobile Genome Provides Insights Into the Molecular Mechanism of the Biosynthesis of the Medicinal Active Ingredient of Dendrobium . Qing Xu, et al. Front Genet. 2022;13:844622. PMC8921531, F7

Genes in the polysaccharide synthesis pathway in Dendrobium nobile, adapted from Wang (). Hydrolysis or hydrolysis-derived reactions could generate monosaccharides, such as mannose, glucose, and galactose. These monosaccharides are also the basic building blocks and repeating units for synthesizing polysaccharides. Genes in red indicate gene copy number variation among D. nobile, Dendrobium catenatum, Dendrobium chrysotoxum, Phalaenopsis equestris, Apostasia shenzhenica, and Arabidopsis thaliana. Genes in green are Dendrobium-specific. The dashed lines indicate multiple steps.
